Reaction: all-trans-beta-carotene + O2 = all-trans-10'-apo-beta-carotenal + beta-ionone
Mass and charge balanced.
Compounds:
- all-trans-beta-carotene (MNXM1108250; chebi:17579), C40H56, charge 0, SMILES CC1=C(/C=C/C(C)=C/C=C/C(C)=C/C=C/C=C(C)/C=C/C=C(C)/C=C/C2=C(C)CCCC2(C)C)C(C)(C)CCC1
- O2 (MNXM735438; chebi:15379), O2, charge 0, SMILES O=O
- all-trans-10'-apo-beta-carotenal (MNXM116056; chebi:53153), C27H36O, charge 0, SMILES CC1=C(/C=C/C(C)=C/C=C/C(C)=C/C=C/C=C(C)/C=C/C=O)C(C)(C)CCC1
- beta-ionone (MNXM5073; chebi:32325), C13H20O, charge 0, SMILES CC(=O)/C=C/C1=C(C)CCCC1(C)C

The same reaction in each source database:
- KEGG: beta-Carotene + Oxygen <=> all-trans-10'-Apo-beta-carotenal + beta-Ionone
- MetaCyc: beta-carotene + dioxygen => all-trans-10'-apo-beta-carotenal + beta-ionone
- Rhea: all-trans-beta-carotene + O2 = beta-ionone + all-trans-10'-apo-beta-carotenal
- SABIO-RK: O2 + beta-Carotene = beta-Ionone + 10'-apo-beta-Carotenal
- ModelSEED: O2 + beta-Carotene = beta-Ionone + beta-apo-10'-carotenal

Names: all-trans-beta-carotene:O2 oxidoreductase (9',10'-cleaving); all-trans-beta-carotene-9',10'-cleaving dioxygenase; beta-carotene-9',10'-dioxygenase; RXN-10741.c; carotenoid-9',10'-cleaving dioxygenase
EC numbers: 1.13.11.71 (carotenoid-9',10'-cleaving dioxygenase); 1.14.99.-
Source identifiers: KEGG R10559, MetaCyc RXN-10741, Rhea 26389, SABIO-RK 13048, ModelSEED rxn21095
MetaNetX MNXR150871
